Tumor regulation enabled by pax3a Drer
Organism: Danio rerio
Type: Gene Ontology causal activity model
Gene products: pax3a, pax3b

Activities:
1. activity of pax3a [PMID 36229514]
   is causally upstream of or within regulation of response to tumor cell [PMID 36229514]
2. activity of pax3b [PMID 36229514]
   is causally upstream of or within regulation of response to tumor cell [PMID 36229514]